Reaction: diphosphate (MNXM11) + AMP (MNXM728294) + (2S)-pristanoyl-CoA (MNXM733833) = 2,6,10,14-tetramethylpentadecanoate (MNXM3342) + ATP (MNXM3) + CoA (MNXM727276)
Mass and charge balanced.

The same reaction in each source database:
- BiGG: AMP C10H12N5O7P + Diphosphate + (2S)-Pristanoyl Coenzyme A = ATP C10H12N5O13P3 + Coenzyme A + Pristanic acid
- VMH: Coenzyme A + ATP + pristanic acid => AMP + Diphosphate + (2S)-pristanoyl-CoA

Names: Long-Chain-Fatty-Acid- Coenzyme A Ligase

Source identifiers: BiGG RE3074X, VMH RE3074X
MetaNetX MNXR162488
